# Membrane raft
Organism: Homo sapiens
Source: UniProt location, location

Members (80):
1. ABCB4, ADCY1, ADCY8, ASAH2, BAALC, BACE1, BCL10, BST2, BTK, CARD11, CAV1, CD14, CD177, CD19, CD1A, CD244, CD36, CD48, CLN3, CNR1, DLL1, EEIG1, EFHD2, EFNB1, EMP2, FAIM2, FAS, FLOT1, FYB2, GAB2, GLIPR1L1, GP2, IKBKB, INPP5D, ITGAM, ITGB2, KCNE1, KCNE3, KCNQ1, LRP6, LY6K, LYPD6, MAG, NTSR1, OLR1, PARK7, PDPN, PI4K2A, PLCG2, PLPP1
2. PLPP3, PODXL, PRTN3, PTPRC, RFTN1, RGMB, RTN4R, RTN4RL1, RTN4RL2, S1PR1, SDCBP, SLC39A6, SMURF2, STOM, STOML1, STOML2, SYNJ2, TAOK3, TEX101, TGFBR1, TGFBR2, TLR1, TLR2, TLR6, TNFRSF10A, TNFRSF11A, TRPM8, UNC5A, UNC5B, VDAC1